Pathway figure: Results of 13C-based metabolic flux analysis of E
Paper: Engineering yield and rate of reductive biotransformation in Escherichia coli by partial cyclization of the pentose phosphate pathway and PTS-independent glucose transport. Solvej Siedler, et al. Appl Microbiol Biotechnol. 2012 Feb;93(4):1459-1467. PMC3275745, F2

Caption: Results of 13C-based metabolic flux analysis of E. coli BL21(DE3) (upper number) and mutant strains Δpgi (middle number) and ΔpfkA (lower number) during exponential growth on glucose. In vivo carbon fluxes in central metabolism are shown as millimole per hour per gram cdw. Relative to the glucose uptake rate, the confidence intervals were 20% for the NADPH balance, below 15% for TCA cycle and malic enzyme, and less than 5% for all other fluxes. Arrowheads indicate the direction of a given flux
